Organism: Homo sapiens
Category: Metabolite Pathway / Metabolic

Summary
Technetium Tc-99m mebrofenin is a drug that is not metabolized by the human body as determined by current research and biotransformer analysis. Technetium Tc-99m mebrofenin passes through the liver and is then excreted from the body mainly through the kidney.

Proteins
Solute carrier organic anion transporter family member 1B1 (SLCO1B1, Q9Y6L6)

Compounds and other labels in the diagram
Liver

References
PMID 29126136, PMID 10358072, PMID 10601278, PMID 10644574

Pathway: Technetium Tc-99m mebrofenin Drug Metabolism (SMP0130521, PW132189)